Pathway figure: SLPI-mediated pathways in osteoarthritis
Paper: The Role of SLPI Gene-Mediated Inflammation in Osteoarthritis. Mahmuda Siddika Shefa, et al. Biomolecules. 2025 Jul;15(7). PMC12292347, F2
Candidate Homo sapiens genes, from OCR of the figure and alias matching: SLPI, TNF, IL1B

Caption: Schematic overview of SLPI-mediated pathways in osteoarthritis. The figure summarizes the protective mechanisms of Secretory Leukocyte Protease Inhibitor (SLPI) in the pathogenesis of osteoarthritis (OA). SLPI inhibits serine proteases, such as neutrophil elastase, cathepsin G, and trypsin, thereby preserving extracellular matrix (ECM) integrity and preventing cartilage degradation. It suppresses the nuclear factor kappa B (NF-κB) signaling pathway, reducing the expression of pro-inflammatory cytokines, including IL-1β, IL-6, and TNF-α, which limits synovial inflammation and matrix metalloproteinase (MMP) activity. SLPI also exerts chondroprotective effects by inhibiting caspase-mediated apoptosis, promoting autophagy, and upregulating anti-apoptotic proteins, such as Bcl-2 and Bcl-xL. Furthermore, SLPI modulates immune responses by downregulating M1 macrophage activation, enhancing M2 macrophage polarization, and regulating T cell responses to maintain joint homeostasis. Collectively, these actions slow OA’s progression and preserve joint structure and function. The red arrows indicate a decrease and blue arrows indicate an increase. Created in BioRender. Kim, W. (2025) https://BioRender.com/6dx8m3w
